Dimethylallyl diphosphate biosynthesis in Mycobacterium sp. (strain KMS)

Class: Isoprenoid biosynthesis

Sub-pathway: dimethylallyl diphosphate from (2E)-4-hydroxy-3-methylbutenyl diphosphate
Step 1 of 1: 4-hydroxy-3-methylbut-2-enyl diphosphate reductase, gene ispH (Mkms_4181), UniProt A1UKL5, EC 1.17.7.4
  isopentenyl diphosphate + 2 oxidized [2Fe-2S]-[ferredoxin] + H2O = (2E)-4-hydroxy-3-methylbut-2-enyl diphosphate + 2 reduced [2Fe-2S]-[ferredoxin] + 2 H(+) [RHEA:24488]
  dimethylallyl diphosphate + 2 oxidized [2Fe-2S]-[ferredoxin] + H2O = (2E)-4-hydroxy-3-methylbut-2-enyl diphosphate + 2 reduced [2Fe-2S]-[ferredoxin] + 2 H(+) [RHEA:24825]
  Cofactors: [4Fe-4S] cluster
  Evidence for the pathway: by sequence model
